Organism: Streptococcus equi subsp. equi (strain 4047)

Member: Elongation factor P, gene efp (SEQ_0420), UniProt C0MBK0
  Location: Cytoplasm
  Function: Involved in peptide bond synthesis. Stimulates efficient translation and peptide-bond synthesis on native or reconstituted 70S ribosomes in vitro. Probably functions indirectly by altering the affinity of the ribosome for aminoacyl-tRNA, thus increasing their reactivity as acceptors for peptidyl transferase.
  Evidence for the pathway: by sequence model

Pathway: polypeptide chain elongation (protein biosynthesis) in Streptococcus equi subsp. equi (strain 4047).
